Organism: Homo sapiens

Complexes listed under this subunit:
1. [this subunit] x2 [PDB; PDB:3mph, PDB:3hig, PDB:3hii, PDB:3hi7]

Subunit: AOC1